Caffeine
Ovis aries, Comparative Toxicogenomics Database, MeSH D002110

Effects on cell and tissue processes:
- Caffeine results in decreased carbonate dehydratase activity, in Blood (PMID 28960668)
